Reaction: 3V[E,E]-bacteriochlorophyllide d + S-adenosyl-L-methionine = 12-ethyl-8-propyl-3-vinylbacteriochlorophyllide d + S-adenosyl-L-homocysteine + H(+)
Mass and charge balanced.

The same reaction in each source database:
- ModelSEED: S-Adenosyl-L-methionine + 3V[E,E]-bacteriochlorophyllide d = S-Adenosyl-homocysteine + H+ + 12-ethyl-8-propyl-3-vinylbacteriochlorophyllide d

Names: bacteriochlorophyllide d C-8(2)-methyltransferase
EC numbers: 2.1.1.332 (bacteriochlorophyllide d C-8(2)-methyltransferase)
Source identifiers: ModelSEED rxn40635
MetaNetX MNXR183588
